ANKRD2: pathway-derived functional interactions
Reactome functional interaction network. Organism: Homo sapiens.

- ANKRD2 is acted on by [expression control] CTCF.